Diazaborine treatment allows tracing the ribosome biogenesis pathway from the nucleolar to the early cytoplasmic stage
From Snapshots to Flipbook—Resolving the Dynamics of Ribosome Biogenesis with Chemical Probes. Lisa Kofler, et al. Int J Mol Sci. 2020 Apr;21(8):2998. PMC7215809, F4

Diazaborine treatment allows tracing the ribosome biogenesis pathway from the nucleolar to the early cytoplasmic stage. While the steady state population of Nog1 in untreated cells (diazaborine t0) mainly contains 27SB pre-rRNA representing late nucleolar and early nucleoplasmic particles, treatment with diazaborine leads to a steady shift to a cytoplasmic population shortly after export. Since Nmd3 and Tif6 are the last two factors that leave the 60S-precursor before subunit joining, their cytoplasmic pool is significantly larger than the ones of Rlp24, Bud20 and Nog1, which dissociate shortly after export. As a consequence, significant amounts of Nmd3 and Tif6 can still be recycled shortly after drug application, while the recycling of Rlp24, Bud20 and Nog1 is blocked immediately (diazaborine t < 5 min). This fact allows tracking the particles that already contained Nog1 at the time of diazaborine application over time. The small nucleolar peak of Nog1 originates from de novo synthesis and import of Nog1, which is not affected by diazaborine and becomes detectable after about 15 minutes of drug treatment (diazaborine t >>5 min) [].

Text mining of the figure suggests these Homo sapiens genes: NMD3
